Lipoprotein biosynthesis (signal peptide cleavage) in Mycoplasmoides genitalium (strain ATCC 33530 / DSM 19775 / NCTC 10195 / G37) (Mycoplasma genitalium)

Class: Protein modification

Member: Lipoprotein signal peptidase, gene lspA (MG210), UniProt Q49401, EC 3.4.23.36
  Release of signal peptides from bacterial membrane prolipoproteins. Hydrolyzes -Xaa-Yaa-Zaa-|-(S,diacylglyceryl)Cys-, in which Xaa is hydrophobic (preferably Leu), and Yaa (Ala or Ser) and Zaa (Gly or Ala) have small, neutral side chains.
  Location: Cell membrane; Multi-pass membrane protein
  Evidence for the pathway: by sequence model
